Organism: Homo sapiens
Source: CollecTRI
Content: signed transcription factor to target gene interactions collected from curated and text-mined resources

Activated targets (5):
- CYP2D6 (cytochrome P450 family 2 subfamily D member 6 (gene/pseudogene)): TRRUST; PMID 11752221
- AFP (alpha fetoprotein): SIGNOR, TRRUST; PMID 9792724
- AKR1C4 (aldo-keto reductase family 1 member C4): DoRothEA-A, GEREDB, HTRI, SIGNOR, TFactS, TRRUST; PMID 11284743, 12220531, 2044952
- HAS2 (hyaluronan synthase 2): ExTRI, GOA, SIGNOR; PMID 23896584
- APOC3 (apolipoprotein C3): GEREDB; PMID 10995777

Targets with no sign in the literature, counted as activated by default (6):
- AGT (angiotensinogen): GEREDB; PMID 10574924
- APOA4 (apolipoprotein A4): DoRothEA-A; PMID 12105231
- GHR (growth hormone receptor): ExTRI; PMID 15171724
- HNF1A (HNF1 homeobox A): GEREDB; PMID 10331424
- HSD17B7 (hydroxysteroid 17-beta dehydrogenase 7): GEREDB; PMID 16901934
- SHBG (sex hormone binding globulin): DoRothEA-A; PMID 15574421

Transcription factor: HNF4G (hepatocyte nuclear factor 4 gamma)
